Ortholog: Ackermannviridae DNA helicase
KEGG ortholog K26846

Functional classification
- KEGG Orthology (KO) > Not Included in Pathway or Brite > Unclassified: genetic information processing > Viral proteins
